Curated chemical-gene interactions, Comparative Toxicogenomics Database (part 2 of 2)
Organism: Rattus norvegicus

- the compound inhibits the reaction [2,5,2',5'-tetrachlorobiphenyl results in increased expression of ULK1 protein] (PMID 29518472)
- the compound inhibits the reaction [Berberine inhibits the reaction [Cisplatin results in decreased phosphorylation of ULK1 protein]] (PMID 39645019)

Effects on cell and tissue processes:
- the compound promotes the reaction [Resveratrol affects activation of cysteine-type endopeptidase activity], in Pituitary Gland, Cell Line, Tumor (PMID 24534837)
- [the compound co-treated with Cholesterol] results in increased apoptotic process, in Aorta, Muscle, Smooth, Vascular, Cells, Cultured (PMID 20484746)
- the compound inhibits the reaction [3,8-dihydroxy-6H-dibenzo(b,d)pyran-6-one inhibits the reaction [Doxorubicin results in increased apoptotic process]], in Myoblasts, Cardiac, Cell Line, Transformed (PMID 39725191)
- the compound inhibits the reaction [N-(1,3-benzodioxol-5-ylmethyl)-2,6-dichlorobenzamide inhibits the reaction [Glucose results in increased apoptotic process]], in Heart, Myoblasts, Cell Line (PMID 29128638)
- the compound inhibits the reaction [Sirolimus inhibits the reaction [Cholesterol results in increased apoptotic process]], in Aorta, Muscle, Smooth, Vascular, Cells, Cultured (PMID 20484746)
- the compound inhibits the reaction [Sirolimus inhibits the reaction [lactacystin results in increased apoptotic process]], in PC12 Cells (PMID 18640276)
- the compound promotes the reaction [4-nonylphenol results in increased apoptotic process], in Sertoli Cells, Cells, Cultured (PMID 26804764)
- the compound results in increased apoptotic process, in PC12 Cells (PMID 19429084)
- the compound inhibits the reaction [Paclitaxel inhibits the reaction [[Cadmium affects ATP metabolic process] which results in decreased abundance of Adenosine Triphosphate]], in Cerebral Cortex, Neurons, Cells, Cultured (PMID 26582496)
- the compound inhibits the reaction [Ethanol results in increased autophagosome assembly], in Myocytes, Cardiac, Cell Line (PMID 23448468)
- the compound inhibits the reaction [N-(1,3-benzodioxol-5-ylmethyl)-2,6-dichlorobenzamide inhibits the reaction [Glucose results in decreased autophagosome assembly]], in Heart, Myoblasts, Cell Line (PMID 29128638)
- the compound inhibits the reaction [N-Methyl-3,4-methylenedioxyamphetamine results in increased autophagosome assembly], in Serotonergic Neurons, Cells, Cultured (PMID 26610922)
- the compound inhibits the reaction [sodium arsenite results in increased autophagosome maturation], in Neurons, Cells, Cultured (PMID 25639566)
- the compound inhibits the reaction [Aminolevulinic Acid analog results in increased autophagy], in PC12 Cells (PMID 20426806)
- the compound inhibits the reaction [Aminolevulinic Acid analog results in increased autophagy], in Lung, Cell Line, Tumor (PMID 20426806)
- the compound inhibits the reaction [Cholesterol results in increased autophagy], in Aorta, Muscle, Smooth, Vascular, Cells, Cultured (PMID 20484746)
- the compound inhibits the reaction [Sirolimus results in increased autophagy], in Bone Marrow, Mesenchymal Stem Cells (PMID 26676567)
- the compound results in decreased autophagy, in Hepatocytes, Cells, Cultured (PMID 16990266)
- the compound inhibits the reaction [Ethanol results in increased cell death], in Myocytes, Cardiac, Cell Line (PMID 23448468)
- the compound inhibits the reaction [N-Methyl-3,4-methylenedioxyamphetamine results in increased cell death], in Serotonergic Neurons, Cells, Cultured (PMID 26610922)
- the compound inhibits the reaction [sodium arsenite results in increased cell death], in Neurons, Cells, Cultured (PMID 25639566)
- the compound inhibits the reaction [N-(1,3-benzodioxol-5-ylmethyl)-2,6-dichlorobenzamide inhibits the reaction [Glucose results in decreased cell population proliferation]], in Heart, Myoblasts, Cell Line (PMID 29128638)
- the compound inhibits the reaction [Sirolimus results in decreased cell population proliferation], in Aorta, Endothelial Cells, Cells, Cultured (PMID 19815708)
- the compound promotes the reaction [decamethrin results in decreased cell population proliferation], in PC12 Cells (PMID 26588882)
- the compound inhibits the reaction [Doxorubicin results in decreased cellular metabolic process], in Myocytes, Cardiac, Cell Line (PMID 37062353)
- the compound inhibits the reaction [Ethanol promotes the reaction [Mirtazapine results in decreased cellular metabolic process]], in Embryo, Mammalian, Myoblasts, Cardiac, Cell Line (PMID 35066094)
- the compound inhibits the reaction [Mirtazapine results in decreased cellular metabolic process], in Embryo, Mammalian, Myoblasts, Cardiac, Cell Line (PMID 35066094)
- [necrostatin-1 co-treated with the compound] inhibits the reaction [1-Methyl-4-phenylpyridinium results in decreased cellular metabolic process], in PC12 Cells (PMID 33737050)
- the compound results in increased cellular response to unfolded protein, in Aorta, Muscle, Smooth, Vascular, Cells, Cultured (PMID 20484746)
- the compound inhibits the reaction [Berberine inhibits the reaction [[Cisplatin affects creatinine metabolic process] which results in increased abundance of Creatinine]], in Serum (PMID 39645019)
- the compound inhibits the reaction [Berberine inhibits the reaction [[Cisplatin results in increased detection of oxidative stress] which results in decreased superoxide dismutase activity]], in Kidney (PMID 39645019)
- the compound inhibits the reaction [Berberine inhibits the reaction [[Cisplatin results in increased detection of oxidative stress] which results in increased abundance of Malondialdehyde]], in Kidney (PMID 39645019)
- the compound inhibits the reaction [[fenvalerate affects dopamine metabolic process] which results in decreased secretion of Dopamine], in PC12 Cells (PMID 31734597)
- the compound results in decreased glycolytic process, in Hepatocytes, Cells, Cultured (PMID 16990266)
- the compound inhibits the reaction [lead acetate results in increased lipid oxidation], in Hippocampus, Astrocytes, Cells, Cultured (PMID 32879255)
- the compound inhibits the reaction [[lead acetate results in increased lipid oxidation] which results in increased abundance of Malondialdehyde], in Hippocampus, Astrocytes, Cells, Cultured (PMID 32879255)
- the compound inhibits the reaction [cucurbitacin I results in increased multidimensional cell growth], in Myoblasts, Cardiac, Cell Line (PMID 27836799)
- the compound promotes the reaction [AGT protein modified form results in increased negative regulation of autophagosome assembly], in Myocytes, Cardiac (PMID 35218467)
- the compound inhibits the reaction [2,4,4'-trichlorobiphenyl results in increased negative regulation of autophagosome maturation], in Hepatocytes, Cell Line (PMID 29518472)
- the compound inhibits the reaction [[2,4,4'-trichlorobiphenyl results in increased negative regulation of autophagosome maturation] which results in decreased degradation of SQSTM1 protein], in Hepatocytes, Cell Line (PMID 29518472)
- the compound promotes the reaction [AGT protein modified form results in increased negative regulation of autophagosome maturation], in Myocytes, Cardiac (PMID 35218467)
- the compound inhibits the reaction [osthol inhibits the reaction [Antineoplastic Agents, Immunological results in increased negative regulation of autophagy]], in Embryo, Mammalian, Heart, Myocardium, Myoblasts, Cardiac (PMID 37769856)
- the compound results in increased negative regulation of autophagy, in Pancreas, Pancreatic Stellate Cells, Cells, Cultured (PMID 30611790)
- the compound inhibits the reaction [2,4,4'-trichlorobiphenyl results in increased negative regulation of cell population proliferation], in Hepatocytes, Cell Line (PMID 29518472)
- the compound inhibits the reaction [2,5,2',5'-tetrachlorobiphenyl results in increased negative regulation of cell population proliferation], in Hepatocytes, Cell Line (PMID 29518472)
- the compound promotes the reaction [T-2 Toxin results in increased negative regulation of cell population proliferation], in Myocytes, Cardiac, Cells, Cultured (PMID 30629952)
- the compound inhibits the reaction [N-Methyl-3,4-methylenedioxyamphetamine results in decreased neuron projection], in Serotonergic Neurons, Cells, Cultured (PMID 26610922)
- the compound inhibits the reaction [citreoviridin results in increased positive regulation of apoptotic DNA fragmentation], in Myocytes, Cardiac, Cell Line (PMID 31419397)
- the compound inhibits the reaction [2,4,4'-trichlorobiphenyl results in increased positive regulation of apoptotic process], in Hepatocytes, Cell Line (PMID 29518472)
- the compound inhibits the reaction [2,5,2',5'-tetrachlorobiphenyl results in increased positive regulation of apoptotic process], in Hepatocytes, Cell Line (PMID 29518472)
- the compound inhibits the reaction [cucurbitacin I results in increased positive regulation of apoptotic process], in Myoblasts, Cardiac, Cell Line (PMID 27836799)
- the compound inhibits the reaction [Excitatory Amino Acid Agonists results in increased positive regulation of apoptotic process], in Astrocytes, Cell Line (PMID 24675465)
- the compound inhibits the reaction [osthol inhibits the reaction [Antineoplastic Agents, Immunological results in increased positive regulation of apoptotic process]], in Embryo, Mammalian, Heart, Myocardium, Myoblasts, Cardiac (PMID 37769856)
- the compound promotes the reaction [Resveratrol affects positive regulation of apoptotic process], in Pituitary Gland, Cell Line, Tumor (PMID 24534837)
- the compound promotes the reaction [T-2 Toxin results in increased positive regulation of apoptotic process], in Myocytes, Cardiac, Cells, Cultured (PMID 30629952)
- the compound inhibits the reaction [Excitatory Amino Acid Agonists results in increased positive regulation of autophagic cell death], in Astrocytes, Cell Line (PMID 24675465)
- the compound inhibits the reaction [2,4,4'-trichlorobiphenyl results in increased positive regulation of autophagosome assembly], in Hepatocytes, Cell Line (PMID 29518472)
- the compound inhibits the reaction [2,5,2',5'-tetrachlorobiphenyl results in increased positive regulation of autophagosome assembly], in Hepatocytes, Cell Line (PMID 29518472)
- the compound inhibits the reaction [Oxidopamine results in increased positive regulation of autophagosome assembly], in Substantia Nigra, Neurons (PMID 28802652)
- the compound inhibits the reaction [Zearalenone results in increased positive regulation of autophagosome assembly], in Insulin-Secreting Cells, Cell Line, Tumor (PMID 31586597)
- the compound inhibits the reaction [GHRL protein modified form promotes the reaction [cobaltous chloride results in increased positive regulation of autophagy]], in Myocytes, Cardiac, Cell Line (PMID 23000094)
- the compound inhibits the reaction [GHRL protein modified form results in increased positive regulation of autophagy], in Myocytes, Cardiac, Cell Line (PMID 23000094)
- the compound inhibits the reaction [T-2 Toxin results in increased positive regulation of autophagy], in Myocytes, Cardiac, Cells, Cultured (PMID 30629952)
- the compound inhibits the reaction [GHRL protein modified form inhibits the reaction [cobaltous chloride results in increased positive regulation of cell death]], in Myocytes, Cardiac, Cell Line (PMID 23000094)
- the compound results in increased positive regulation of cell death, in Cerebral Cortex, Astrocytes, Cells, Cultured (PMID 26459185)
- trimethyltin promotes the reaction [the compound results in increased positive regulation of cell death], in Cerebral Cortex, Astrocytes, Cells, Cultured (PMID 26459185)
- the compound inhibits the reaction [Excitatory Amino Acid Agonists results in decreased positive regulation of cell population proliferation], in Astrocytes, Cell Line (PMID 24675465)
- the compound promotes the reaction [[Zearalenone co-treated with Lipopolysaccharides] results in increased positive regulation of inflammatory response], in Insulin-Secreting Cells, Cell Line, Tumor (PMID 31586597)
- the compound inhibits the reaction [Oxidopamine results in increased positive regulation of neuron apoptotic process], in Substantia Nigra, Neurons (PMID 28802652)
- the compound promotes the reaction [Zearalenone results in increased positive regulation of protein import into nucleus], in Insulin-Secreting Cells, Cell Line, Tumor (PMID 31586597)
- the compound promotes the reaction [[Zearalenone results in increased positive regulation of protein import into nucleus] which affects the localization of RELA protein], in Insulin-Secreting Cells, Cell Line, Tumor (PMID 31586597)
- the compound inhibits the reaction [2,5,2',5'-tetrachlorobiphenyl results in increased positive regulation of reactive oxygen species biosynthetic process], in Hepatocytes, Cell Line (PMID 29518472)
- the compound inhibits the reaction [osthol inhibits the reaction [Antineoplastic Agents, Immunological results in increased positive regulation of reactive oxygen species biosynthetic process]], in Embryo, Mammalian, Heart, Myocardium, Myoblasts, Cardiac (PMID 37769856)
- the compound inhibits the reaction [Acrylamide results in increased protein lipidation], in PC12 Cells (PMID 33545342)
- the compound inhibits the reaction [Doxorubicin results in increased protein lipidation], in Myocytes, Cardiac, Cell Line (PMID 37062353)
- the compound inhibits the reaction [Ethanol promotes the reaction [Mirtazapine results in increased protein lipidation]], in Embryo, Mammalian, Myoblasts, Cardiac, Cell Line (PMID 35066094)
- the compound inhibits the reaction [fenvalerate results in increased protein lipidation], in PC12 Cells (PMID 31734597)
- the compound inhibits the reaction [glycidamide results in increased protein lipidation], in PC12 Cells (PMID 33545342)
- the compound inhibits the reaction [Mirtazapine results in increased protein lipidation], in Embryo, Mammalian, Myoblasts, Cardiac, Cell Line (PMID 35066094)
- the compound inhibits the reaction [lead acetate results in increased protein lipidation involved in autophagosome assembly], in Hippocampus, Astrocytes, Cells, Cultured (PMID 32879255)
- the compound inhibits the reaction [T-2 Toxin results in increased protein lipidation involved in autophagosome assembly], in Myocytes, Cardiac, Cells, Cultured (PMID 30629952)
- the compound inhibits the reaction [N-(1,3-benzodioxol-5-ylmethyl)-2,6-dichlorobenzamide inhibits the reaction [Glucose affects regulation of mitochondrial membrane potential]], in Heart, Myoblasts, Cell Line (PMID 29128638)
- the compound promotes the reaction [Paclitaxel promotes the reaction [Cadmium affects regulation of mitochondrial membrane potential]], in Cerebral Cortex, Neurons, Cells, Cultured (PMID 26582496)
- the compound results in decreased regulation of mitochondrial membrane potential, in Aorta, Muscle, Smooth, Vascular, Cells, Cultured (PMID 20484746)
- the compound inhibits the reaction [Berberine inhibits the reaction [Cisplatin results in decreased superoxide dismutase activity]], in Kidney (PMID 39645019)

Compound: 3-methyladenine (MeSH C025946)
